# Sulfoacetyl-CoA + ADP + Orthophosphate <=> Sulfoacetate + ATP + CoA
KEGG reaction R13566

Equation:
Sulfoacetyl-CoA + ADP + Orthophosphate <=> Sulfoacetate + ATP + CoA

Compounds:
- ATP (C00002, C10H16N5O13P3)
- ADP (C00008, C10H15N5O10P2)
- Orthophosphate (C00009, H3PO4)
- CoA (C00010, C21H36N7O16P3S)
- Sulfoacetate (C14179, C2H4O5S)
- Sulfoacetyl-CoA (C19685, C23H38N7O20P3S2)

Substrate-product pairs:
- Sulfoacetate / Sulfoacetyl-CoA (RC00014)

Pathways:
- Sulfoquinovose metabolism (map00566)

Enzymes:
- (EC 6.2.1.-)

Orthologs:
- sulfoacetyl-CoA ligase subunit SqwK (sqwK, K28648)
- sulfoacetyl-CoA ligase subunit SqwL (sqwL, K28649)

Comment:
- sulfoacetyl-CoA ligase

References:
- Chu R et al. A Variant of the Sulfoglycolytic Transketolase Pathway for the Degradation of Sulfoquinovose into Sulfoacetate. Appl Environ Microbiol 89:e0061723 (2023) PMID:37404184
